Organism: Geobacillus sp. (strain WCH70)

Sub-pathway: D-fructose 6-phosphate from N-acetylneuraminate
Step 5 of 5: Glucosamine-6-phosphate deaminase, gene nagB (GWCH70_2216), UniProt C5D3L0, EC 3.5.99.6
  alpha-D-glucosamine 6-phosphate + H2O = beta-D-fructose 6-phosphate + NH4(+) [RHEA:12172]
  Function: Catalyzes the reversible isomerization-deamination of glucosamine 6-phosphate (GlcN6P) to form fructose 6-phosphate (Fru6P) and ammonium ion.
  Evidence for the pathway: by sequence model

Pathway: N-acetylneuraminate degradation (amino-sugar metabolism) in Geobacillus sp. (strain WCH70).
